GMP biosynthesis in Escherichia coli (strain K12)

Class: Purine metabolism

Sub-pathway: GMP from XMP (L-Gln route)
Step 1 of 1: GMP synthase [glutamine-hydrolyzing], gene guaA (b2507), UniProt P04079, EC 6.3.5.2
  XMP + L-glutamine + ATP + H2O => GMP + L-glutamate + AMP + diphosphate + 2 H(+) [RHEA:11680] PMID:9890911
  Regulation: Inhibited by 2-fluoroinosine 5'-monophosphate (F-IMP) and by N(2)-hydroxyguanosine 5'-monophosphate (N(2)-OH-GMP).
